Pathway figure: Oncolytic virus mediated enhanced anti-tumoral immunity, including enhanced CAR T-cell recruitment and effector function
Paper: Prospects for combined use of oncolytic viruses and CAR T-cells. Adam Ajina, et al. J Immunother Cancer. 2017;5:90. PMC5696728, F2
Possible Homo sapiens genes, matched automatically to the figure's text: ICAM1, PAM, CGAS, FAS, IFNG, CXCL9, CXCL10, TRA, CCL4, CD40, ICOS, DNAH1, CD4, BATF3

Caption: Oncolytic virus mediated enhanced anti-tumoral immunity, including enhanced CAR T-cell recruitment and effector function. Oncolytic viral infection of tumour cells induces immunogenic cell death (ICD) and a type I interferon response via release of PAMPs and DAMPs (such as HMGB1) acting on Toll-like receptors and RAGE. In addition, ER stress is induced by cGAS-cGAMP-STING pathway activation, ultimately leading to the phosphorylation of IRF and the transcription of type I interferons []. The local production of cytokines relevant to the activation of the innate immune system may be augmented by their delivery using recombinant oncolytic viral vectors. Activated DCs are recruited by the local production of CCL-4. In turn, DCs secrete CXCL-9 and 10 which attract CD8+ T-cells including CAR T-cells via CXCR3 []. Tumour cells with an intact interferon-sensing JAK-STAT pathway are also able to produce CXCL-9 and 10 and are induced to upregulate class I MHC []. Oncolysis induces neo-antigen spreading, enhanced DC function and antigen cross-presentation leading to the activation of anti-tumoural CD8+ and CD4+ T-cells within the TME []. The latter interact with CAR T-cells in a supportive manner, potentially via the expression of CD40 and other co-stimulatory molecules []. Oncolytic viral infection of local vascular endothelial cells may also induce the upregulation of adhesion molecules such as ICAM and VCAM
